# RORC (RAR related orphan receptor C)

Organism: Homo sapiens
Source: CollecTRI
Content: signed transcription factor to target gene interactions collected from curated and text-mined resources

Activated targets (18):
- BCL2L1 (BCL2 like 1): GEREDB; PMID 17341189
- BMAL1 (basic helix-loop-helix ARNT like 1): SIGNOR; PMID 24737872
- CCR6 (C-C motif chemokine receptor 6): GEREDB (sign from the factor's usual mode); PMID 19050256
- CYP2C19 (cytochrome P450 family 2 subfamily C member 19): ExTRI, NTNU curated; PMID 19164466
- CYP2C8 (cytochrome P450 family 2 subfamily C member 8): ExTRI, GEREDB, NTNU curated; PMID 19164466
- CYP2C9 (cytochrome P450 family 2 subfamily C member 9): ExTRI, NTNU curated; PMID 19164466
- IFNG (interferon gamma): ExTRI, NTNU curated; PMID 20427770
- IL17A (interleukin 17A): CytReg, DoRothEA-A, SIGNOR, TRRUST; PMID 16990136, 18164222, 18434325, 19578368, 21151104, 21674483, 22989874, 24362892, 25583575
- IL17F (interleukin 17F): CytReg; PMID 18164222
- IL1R1 (interleukin 1 receptor type 1): ExTRI, NTNU curated; PMID 20486123
- IL21 (interleukin 21): CytReg; PMID 18164222
- IL22 (interleukin 22): CytReg, TRRUST (sign from the factor's usual mode); PMID 18164222, 19578368
- IL23R (interleukin 23 receptor): ExTRI, NTNU curated; PMID 20486123
- IL6 (interleukin 6): ExTRI, NTNU curated; PMID 20427770
- KLRB1 (killer cell lectin like receptor B1): ExTRI, GEREDB, NTNU curated; PMID 20486123, 20853485
- RORA (RAR related orphan receptor A): ExTRI, NTNU curated; PMID 17601883
- TNF (tumor necrosis factor): ExTRI, NTNU curated; PMID 20427770
- TOB1 (transducer of ERBB2, 1): ExTRI, NTNU curated (sign from the factor's usual mode); PMID 24307243

Repressed targets (4):
- FOXP3 (forkhead box P3): ExTRI, GOA, NTNU curated; PMID 20427770
- PTGER2 (prostaglandin E receptor 2): ExTRI, NTNU curated; PMID 24812667
- IL2 (interleukin 2): ExTRI, GEREDB, NTNU curated; PMID 10820242, 11550795
- FASLG (Fas ligand): ExTRI, GEREDB, NTNU curated; PMID 11550795, 14563113, 9881970
